# ydaSTUVW-rzpR

Organism: Escherichia coli K-12 MG1655
Source: RegulonDB 14.5
Location: 1420365-1423644, forward strand
Promoter sequences: the transcription start is the capital letter

Genes in order:
1. ydaS (b1357): Rac prophage; putative DNA-binding transcriptional regulator YdaS
2. ydaT (b1358): Rac prophage; DNA binding transcriptional activator YdaT
3. ydaU (b1359): Rac prophage; DUF1376 domain-containing protein YdaU
4. ydaV (b1360): Rac prophage; putative ATP-binding protein YdaV
5. ydaW (b1361): Rac prophage; putative uncharacterized protein YdaW
6. rzpR (b1362): Rac prophage; putative endopeptidase RzpR

Transcription units:
- ydaS, ydaT, ydaU, ydaV, ydaW, rzpR; repressed by RacR. Weak evidence, PMID 29205228.
